Pathway figure: Ingenuity Pathway Analysis Molecule Activity Predictor algorithm indicated that loss of nuclear matrix protein 4 (Nmp4) elevates protein folding and attenuates endoplasmic reticulum (ER) stress-induced apoptosis
Paper: PMC6580174
Candidate Homo sapiens genes, from OCR of the figure and alias matching: SVIP, BCL2, HSPA9, RAD23B, PLAA, SCAP, INSIG1, ATF6, HSPH1, DDIT3, UBE4B, VCP, HSPA14, MAPK8, ATF4, HSP90AA1, UGGT1, PDIA3, TRAF2, MAP2K7, SYVN1, CALR, DERL1, EDEM1, MAN1B1, YOD1, TRAM1, SEC61A1, TRAP1, XBP1, NPLOC4, UBXN1, CANX, PRKCSH, HSPA2, NGLY1, ERLEC1, OS9, MAP3K5, AMFR, SEL1L
